Organism: Mus musculus
Source: iPTMnet
Note: the organism is that of the substrates

Substrates (phosphorylation sites) (1):
- Mef2d (myocyte enhancer factor 2D): S179 (PRO); PMID 10849446

Enzyme: PR:Q13164
